Cartilage development enabled by nkx2.3 Drer
GO-CAM causal activity model. Organism: Danio rerio.
Gene products: nkx2-3

Activities:
1. activity of nkx2-3 [mutant phenotype: PMID 38034615]
   is causally upstream of or within cartilage development [mutant phenotype: PMID 38034615]

2. activity of nkx2-3 [mutant phenotype: PMID 38034615]
   is causally upstream of or within pharyngeal system development [mutant phenotype: PMID 38034615]

3. activity of nkx2-3 [mutant phenotype: PMID 38034615]
   is causally upstream of or within negative regulation of fibroblast growth factor receptor signaling pathway [mutant phenotype: PMID 38034615]
Other statements:
- cartilage development
- molecular_function
- nkx2-3
- pharyngeal system development